MNXR101654: methylamine:coenzyme M methyltransferase

Reaction: methylamine (MNXM255) + coenzyme M (MNXM399) = methyl-coenzyme M (MNXM671) + NH4(+) (MNXM729302)
Mass and charge balanced.
Compounds:
- methylamine (MNXM255; chebi:59338), CH6N, charge 1, SMILES [H]C([H])([H])[N+]([H])([H])[H]
- coenzyme M (MNXM399; chebi:58319), C2H5O3S2, charge -1, SMILES O=S(=O)([O-])CCS
- methyl-coenzyme M (MNXM671; chebi:58286), C3H7O3S2, charge -1, SMILES CSCCS(=O)(=O)[O-]
- NH4(+) (MNXM729302; chebi:28938), H4N, charge 1, SMILES [H][N+]([H])([H])[H]
EC numbers: 2.1.1.247 ([methyl-Co(III) methylamine-specific corrinoid protein]:coenzyme M methyltransferase); 2.1.1.248 ([methylamine--corrinoid protein] Co-methyltransferase)

The same reaction in each source database:
- BiGG MMAMT: Ammonium + Methylcoenzyme m = Methylamine + Coenzyme m
- KEGG R09998 (methylamine:coenzyme M methyltransferase): Methylamine + Coenzyme M <=> Ammonia + 2-(Methylthio)ethanesulfonate
- ModelSEED rxn16844 (monomethylamine:5-hydroxybenzimidazolylcobamide Co-methyltransferase; R09998; methylamine:coenzyme M methyltransferase): Methanamine + CoM = NH3 + Methyl CoM
- ModelSEED rxn39961 (methylamine:coenzyme M methyltransferase): Methanamine + CoM = NH3 + Methyl CoM
